MNXR197154: levansucrase

Reaction: sucrose (MNXM1104180) + 6-kestotriose (MNXM733775) = 6,6-kestotetraose (MNXM1363483) + D-glucose (MNXM1364061)
Mass and charge balanced.
Compounds:
- sucrose (MNXM1104180; chebi:17992), C12H22O11, charge 0, SMILES OC[C@H]1O[C@@](CO)(O[C@H]2O[C@H](CO)[C@@H](O)[C@H](O)[C@H]2O)[C@@H](O)[C@@H]1O
- 6-kestotriose (MNXM733775; chebi:64833), C18H32O16, charge 0, SMILES OC[C@H]1O[C@@](CO)(OC[C@H]2O[C@@](CO)(O[C@H]3O[C@H](CO)[C@@H](O)[C@H](O)[C@H]3O)[C@@H](O)[C@@H]2O)[C@@H](O)[C@@H]1O
- 6,6-kestotetraose (MNXM1363483; chebi:64836), C24H42O21, charge 0, SMILES OC[C@H]1O[C@@](CO)(OC[C@H]2O[C@@](CO)(OC[C@H]3O[C@@](CO)(O[C@H]4O[C@H](CO)[C@@H](O)[C@H](O)[C@H]4O)[C@@H](O)[C@@H]3O)[C@@H](O)[C@@H]2O)[C@@H](O)[C@@H]1O
- D-glucose (MNXM1364061; chebi:4167), C6H12O6, charge 0, SMILES OC[C@H]1OC(O)[C@H](O)[C@@H](O)[C@@H]1O
EC numbers: 2.4.1.10 (levansucrase)

The same reaction in each source database:
- MetaCyc RXN-9068: sucrose + 6-kestotriose => 6,6-kestotetraose + D-glucopyranose
